Model representing metabolic processes and the secretion system assumed from the B1-EBT genome
Comparative Genomic Insights into Endofungal Lifestyles of Two Bacterial Endosymbionts, Mycoavidus cysteinexigens and Burkholderia rhizoxinica. Dilruba Sharmin, et al. Microbes Environ. 2018 Mar;33(1):66-76. PMC5877345, F5

Model representing metabolic processes and the secretion system assumed from the B1-EBT genome. Putative type II, III, IV, and VI secretory proteins are highlighted in grey. POT, polyamine transport system; PST, phosphate-specific transport; DPP, dipeptide permease; FHU, ferrichrome-uptake; EPSs, exopolysaccharides; LPSs, lipopolysaccharides; IM, inner membrane; OM, outer membrane; OMP, outer membrane protein; IMP, inner membrane protein; SEC, general secretion pathway; TAT, twin arginine translocation pathway.

Text mining of the figure suggests these Homo sapiens genes: OMP, IMPA1, BRAP, RAN, DNAH8, OMA1, AMBP, CPOX, PTPN6, SMG1, UCN2, ATP8A2, PTS, WDTC1, SULT1A1, ST8SIA4, DSPP, ABL2, RERE, SARDH, SDHB, SORD, SDS
